Organism: Protochlamydia amoebophila (strain UWE25)

Member: Glycerol-3-phosphate dehydrogenase [NAD(P)+], gene gpsA (pc0083), UniProt Q6MF42, EC 1.1.1.94
  dihydroxyacetone phosphate + NADH + H(+) => sn-glycerol 3-phosphate + NAD(+) [RHEA:11092]
  dihydroxyacetone phosphate + NADPH + H(+) => sn-glycerol 3-phosphate + NADP(+) [RHEA:11096]
  Location: Cytoplasm
  Evidence for the pathway: by sequence model

Pathway: glycerophospholipid metabolism (membrane lipid metabolism) in Protochlamydia amoebophila (strain UWE25).
